Glycan: (Gal)3 (GalNAc)1 (Glc)1 (GlcNAc)2 (LFuc)1 (Cer)1
KEGG glycan G00072

## Properties
- Mass: 1404.3 (Cer)
- Composition: (Gal)3 (GalNAc)1 (Glc)1 (GlcNAc)2 (LFuc)1 (Cer)1

## Pathways
- Glycosphingolipid biosynthesis - lacto and neolacto series (map00601)

## Classification
- Lipids > SP  Sphingolipids > SP05 Neutral glycosphingolipids > SP0505 Galbeta1-4GlcNAcbeta1-3Galbeta1-4Glc- (Neolacto series)
- Glycan epitopes [br08111.html]
